Organism: Homo sapiens
Source: DisGeNet, disease

Members (2):
- APOE, APP

Category: Sporadic Cerebral Amyloid Angiopathy